Reaction: butanoyl-CoA (MNXM1104300) + 9 malonyl-CoA (MNXM1106093) = 9 CO2 (MNXM13) + 3,5,7,9,11,13,15,17,19-Nonaoxo-docosanoyl-[acp] (MNXM26963) + 9 CoA (MNXM727276)
Not balanced or not checked.
Compounds:
- butanoyl-CoA (MNXM1104300; chebi:57371), C25H38N7O17P3S, charge -4, SMILES CCCC(=O)SCCNC(=O)CCNC(=O)[C@H](O)C(C)(C)COP(=O)([O-])OP(=O)([O-])OC[C@H]1O[C@@H](N2C=NC3=C2N=CN=C3N)[C@H](O)[C@@H]1OP(=O)([O-])[O-]
- malonyl-CoA (MNXM1106093; chebi:57384), C24H33N7O19P3S, charge -5, SMILES CC(C)(COP(=O)([O-])OP(=O)([O-])OC[C@H]1O[C@@H](N2C=NC3=C2N=CN=C3N)[C@H](O)[C@@H]1OP(=O)([O-])[O-])[C@@H](O)C(=O)NCCC(=O)NCCSC(=O)CC(=O)[O-]
- CO2 (MNXM13; chebi:16526), CO2, charge 0, SMILES O=C=O
- 3,5,7,9,11,13,15,17,19-Nonaoxo-docosanoyl-[acp] (MNXM26963; chebi:31094), C22H25O10S*, charge 0, SMILES [*]SC(=O)CC(=O)CC(=O)CC(=O)CC(=O)CC(=O)CC(=O)CC(=O)CC(=O)CC(=O)CCC
- CoA (MNXM727276; chebi:57287), C21H32N7O16P3S, charge -4, SMILES CC(C)(COP(=O)([O-])OP(=O)([O-])OC[C@H]1O[C@@H](N2C=NC3=C2N=CN=C3N)[C@H](O)[C@@H]1OP(=O)([O-])[O-])[C@@H](O)C(=O)NCCC(=O)NCCS

The same reaction in each source database:
- ModelSEED: 9 Malonyl-CoA + Butyryl-CoA = 9 CoA + 9 CO2 + 3,5,7,9,11,13,15,17,19-Nonaoxo-docosanoyl-[acp]

Names: R06645
EC numbers: 2.3.1.-
Source identifiers: ModelSEED rxn07135
MetaNetX MNXR135515
